5-Methoxypsoralen
Mus musculus, Comparative Toxicogenomics Database, MeSH D000078223

5-Methoxypsoralen results in increased phosphorylation of protein:
- Mapk1, Mapk3, Smad1, Smad5, Smad9 (PMID 17980360)

5-Methoxypsoralen results in increased expression of mRNA:
- Bmp2 (PMID 17980360)

Interactions in context:
- 5-Methoxypsoralen inhibits the reaction [Streptozocin results in increased expression of APP protein modified form] (PMID 34428446)
- 5-Methoxypsoralen inhibits the reaction [Streptozocin results in decreased expression of BDNF protein] (PMID 34428446)
- 5-Methoxypsoralen inhibits the reaction [Streptozocin results in decreased expression of BECN1 protein modified form] (PMID 34428446)
- 2-(2-amino-3-methoxyphenyl)-4H-1-benzopyran-4-one inhibits the reaction [5-Methoxypsoralen results in increased expression of BMP2 mRNA] (PMID 17980360)
- SB 203580 inhibits the reaction [5-Methoxypsoralen results in increased expression of BMP2 mRNA] (PMID 17980360)
- 5-Methoxypsoralen inhibits the reaction [Streptozocin results in decreased expression of CCND1 mRNA] (PMID 34428446)
- 5-Methoxypsoralen inhibits the reaction [Streptozocin results in increased phosphorylation of CTNNB1 protein] (PMID 34428446)
- 5-Methoxypsoralen inhibits the reaction [Streptozocin results in decreased phosphorylation of GSK3B protein] (PMID 34428446)
- 5-Methoxypsoralen inhibits the reaction [Streptozocin results in increased expression of IL23A protein] (PMID 34428446)
- 5-Methoxypsoralen inhibits the reaction [Streptozocin results in increased expression of IL27 protein] (PMID 34428446)
- 5-Methoxypsoralen inhibits the reaction [Streptozocin results in increased expression of MAPT protein modified form] (PMID 34428446)
- 5-Methoxypsoralen inhibits the reaction [Streptozocin results in increased expression of MTOR protein modified form] (PMID 34428446)
- 5-Methoxypsoralen inhibits the reaction [Streptozocin results in decreased expression of PPP2CA protein modified form] (PMID 34428446)
- 5-Methoxypsoralen inhibits the reaction [Streptozocin results in decreased expression of PRKG1 protein] (PMID 34428446)
- 5-Methoxypsoralen inhibits the reaction [Streptozocin results in increased expression of RELA protein modified form] (PMID 34428446)
- 5-Methoxypsoralen inhibits the reaction [Streptozocin results in decreased expression of WNT3A protein] (PMID 34428446)

Effects on cell and tissue processes:
- 5-Methoxypsoralen inhibits the reaction [Streptozocin results in decreased activation of protein kinase B activity], in Hippocampus (PMID 34428446)
- 5-Methoxypsoralen inhibits the reaction [[Streptozocin results in decreased positive regulation of protein serine/threonine kinase activity] which results in decreased AMP-activated protein kinase activity], in Hippocampus (PMID 34428446)
- 5-Methoxypsoralen inhibits the reaction [Streptozocin results in increased cGMP metabolic process], in Hippocampus (PMID 34428446)
- 5-Methoxypsoralen inhibits the reaction [[Streptozocin results in increased cGMP metabolic process] which results in decreased abundance of Cyclic GMP], in Hippocampus (PMID 34428446)
- 5-Methoxypsoralen inhibits the reaction [Streptozocin results in decreased positive regulation of protein serine/threonine kinase activity], in Hippocampus (PMID 34428446)
